Learning Disorders
Organism: Homo sapiens
Source: DisGeNet, disease

Members (28):
1. ACHE, APOD, APP, BCL2, CAMKMT, GRIA1, HMOX1, HTR1A, HTR7, IL1B, IL1RN, KL, MAPT, MECP2, MICU1, NF1, PDE1B, PNOC, POR, PSEN1, RNF135, SIGMAR1, SLC17A6, SLC17A7, SYP, TH, TRH, VEGFA